AKR1B1: innate immunity interactions
Curated in InnateDB. Organism: Homo sapiens.

Complex of 3 interactors (transcriptional regulation; AKR1B1 dna). electrophoretic mobility supershift assay, mononuclear cell, peripheral blood, PMID 16644704